Pathway: iron-sulfur cluster biosynthesis
Organism: Neisseria meningitidis serogroup B (strain ATCC BAA-335 / MC58)

Class: Cofactor biosynthesis

Member: Cysteine desulfurase IscS, gene iscS (NMB1379), UniProt Q9JYY0, EC 2.8.1.7
  (sulfur carrier)-H + L-cysteine = (sulfur carrier)-SH + L-alanine [RHEA:43892]
  Cofactors: pyridoxal 5'-phosphate
  Location: Cytoplasm
  Evidence for the pathway: by sequence model
